The Modules of trans-Acyltransferase Assembly Lines Redefined with a Central Acyl Carrier Protein
The Modules of trans-Acyltransferase Assembly Lines Redefined with a Central Acyl Carrier Protein. Drew A. Vander Wood, et al. Proteins. ;86(6):664-675. PMC5934314, Figure 5

Three examples show how the new understanding of trans-AT modules can be employed to generate better biosynthetic models. A) The order and function of the basiliskamide polypeptides had been mysterious. Assembling them to generate module types defined here enabled the unambiguous ordering BasG, BasF, BasE, BasD, BasC. An unusual feature of the assembly line is the final C domain that apparently gatekeeps for an α/β-cis, γ/δ-trans diene, in contrast to KSs in its position that usually gatekeep for the α/β-trans, γ/δ-cis diene, but like the similarly-positioned macrolactin TE. B) The order and function of the first polypeptides (TaI, TaL, and Ta-1) of the myxovirescin pathway had also been cryptic. Assembling the polypeptides to form module types defined here, the order could be confidently determined. The first v module generates a propionyl group, possibly through the methylation and decarboxylation of a malonyl group. The second d module reduces the β-carbon and oxidizes the α-carbon. The third module is an uncategorized module type (z) that likely generates an α-hydroxy group through a DH-mediated dehydration to an α-keto group followed by KR-mediated α-ketoreduction similar to PksKR3 (Ref. ). C) The unusual order of the domains of 9th-11th modules of the oxazolomycin pathway made deciphering that part of the pathway difficult. From their signatures, each of the domains in these modules reveal they are mixed with one another. Even so, the ACPs specifically collaborate with the domains of the module to which they belong. Other unusual features are present in the thirteenth module: a DH+ER+KR tridomain that possesses cis-AT architecture, an ACP that clades with cis-AT ACPs, and a docking interaction mediated by catalytically inactive O-methyltransferase (OMT0) and ACP0 domains. Icons and arrowheads are explained in .
